Pathway: protoporphyrin-IX biosynthesis
Organism: Salmonella schwarzengrund (strain CVM19633)

Class: Porphyrin-containing compound metabolism

Sub-pathway: 5-aminolevulinate from L-glutamyl-tRNA(Glu)
Step 1 of 2: Glutamyl-tRNA reductase, gene hemA (SeSA_A1914), UniProt B4TXU3, EC 1.2.1.70
  (S)-4-amino-5-oxopentanoate + tRNA(Glu) + NADP(+) = L-glutamyl-tRNA(Glu) + NADPH + H(+) [RHEA:12344]
  Function: Catalyzes the NADPH-dependent reduction of glutamyl-tRNA(Glu) to glutamate 1-semialdehyde (GSA).
  Evidence for the pathway: by sequence model
Step 2 of 2: Glutamate-1-semialdehyde 2,1-aminomutase, gene hemL (SeSA_A0224), UniProt B4TXQ6, EC 5.4.3.8
  (S)-4-amino-5-oxopentanoate = 5-aminolevulinate [RHEA:14265]
  Cofactors: pyridoxal 5'-phosphate
  Location: Cytoplasm
  Evidence for the pathway: by sequence model

Sub-pathway: coproporphyrinogen-III from 5-aminolevulinate
Step 2 of 4: Porphobilinogen deaminase, gene hemC (SeSA_A4151), UniProt B4TNV3, EC 2.5.1.61
  4 porphobilinogen + H2O = hydroxymethylbilane + 4 NH4(+) [RHEA:13185]
  Cofactors: dipyrromethane
  Function: Tetrapolymerization of the monopyrrole PBG into the hydroxymethylbilane pre-uroporphyrinogen in several discrete steps.
  Evidence for the pathway: by sequence model
Step 4 of 4: Uroporphyrinogen decarboxylase, gene hemE (SeSA_A4378), UniProt B4TQK7, EC 4.1.1.37
  uroporphyrinogen III + 4 H(+) = coproporphyrinogen III + 4 CO2 [RHEA:19865]
  Location: Cytoplasm
  Function: Catalyzes the decarboxylation of four acetate groups of uroporphyrinogen-III to yield coproporphyrinogen-III.
  Evidence for the pathway: by sequence model

Sub-pathway: protoporphyrinogen-IX from coproporphyrinogen-III (O2 route)
Step 1 of 1: Oxygen-dependent coproporphyrinogen-III oxidase, gene hemF (SeSA_A2687), UniProt B4TR28, EC 1.3.3.3
  coproporphyrinogen III + O2 + 2 H(+) = protoporphyrinogen IX + 2 CO2 + 2 H2O [RHEA:18257]
  Cofactors: a divalent metal cation
  Location: Cytoplasm
  Function: Involved in the heme biosynthesis. Catalyzes the aerobic oxidative decarboxylation of propionate groups of rings A and B of coproporphyrinogen-III to yield the vinyl groups in protoporphyrinogen-IX.
  Evidence for the pathway: by sequence model
